Ankrah2021 - Genome scale metabolic model of Drosophila gut microbe Acetobacter pomorum (BioModels MODEL2002040003): Cysteine biosynthesis
Organism: Acetobacter pomorum
2 reactions and 3 genes.

- Acetyl-CoA + L-Serine ⇌ O-Acetyl-L-serine + Coenzyme A in the cytoplasm. Serine O-acetyltransferase (EC 2.3.1.30), encoded by ApDm4_0007.
- O-Acetyl-L-serine + Hydrogen sulfide → Acetate + L-Cysteine + H+ in the cytoplasm. Cysteine synthase (EC 2.5.1.47, 2.5.1.65), encoded by ApDm4_1455 or ApDm4_2565.

Genes: ApDm4_0007, ApDm4_1455, ApDm4_2565